Level of organisation: Cellular
Cell type: hepatocyte
Organ: liver
Upstream events: Increase, Glucocorticoid receptor activation
Downstream events: Increase, Liver steatosis

Name: Increase, De novo lipogenesis
Key event 1306, AOP-Wiki

Part of:
- Increased 11β-Hydroxysteroid dehydrogenase type 1 activity leading to MASLD progression via lipogenesis-associated mitochondrial dysfunction (AOP 627, as key event)
- Increased 11β-Hydroxysteroid dehydrogenase type 1 activity leading to MASLD progression via lipogenesis-associated oxidative stress (AOP 628, as key event)
- Increased 11β-Hydroxysteroid dehydrogenase type 1 activity leading to MASLD progression via lipogenesis-associated endoplasmic reticulum stress (AOP 629, as key event)